Equation: aklanonate + S-adenosyl-L-methionine = methyl aklanonate + S-adenosyl-L-homocysteine
Participants:
- aklanonate [aklanonate(2−)]: CHEBI:77987; formula C21H14O8, charge -2; SMILES CCC(=O)CC(=O)c1c(CC(=O)[O-])cc2c(c1O)C(=O)c1c([O-])cccc1C2=O
- S-adenosyl-L-methionine [S-adenosyl-L-methionine zwitterion]: CHEBI:59789; formula C15H23N6O5S, charge 1; SMILES C[S+](CC[C@H]([NH3+])C(=O)[O-])C[C@H]1O[C@@H](n2cnc3c(N)ncnc32)[C@H](O)[C@@H]1O
- methyl aklanonate [methyl aklanonate(1−)]: CHEBI:77988; formula C22H17O8, charge -1; SMILES CCC(=O)CC(=O)c1c(CC(=O)OC)cc2c(c1O)C(=O)c1c([O-])cccc1C2=O
- S-adenosyl-L-homocysteine [S-adenosyl-L-homocysteine zwitterion]: CHEBI:57856; formula C14H20N6O5S, charge 0; SMILES Nc1ncnc2c1ncn2[C@@H]1O[C@H](CSCC[C@H]([NH3+])C(=O)[O-])[C@@H](O)[C@H]1O
Reaction SMILES (left to right): CCC(=O)CC(=O)C1=C(CC(=O)[O-])C=C2C(=O)C3=C(C(=O)C2=C1O)C([O-])=CC=C3.C[S+](CC[C@H]([NH3+])C(=O)[O-])C[C@H]1O[C@@H](N2C=NC3=C2N=CN=C3N)[C@H](O)[C@@H]1O>>CCC(=O)CC(=O)C1=C(CC(=O)OC)C=C2C(=O)C3=C(C(=O)C2=C1O)C([O-])=CC=C3.NC1=NC=NC2=C1N=CN2[C@@H]1O[C@H](CSCC[C@H]([NH3+])C(=O)[O-])[C@@H](O)[C@H]1O
Status: approved, chemically balanced.

Enzymes curated in Swiss-Prot (2 proteins, 2 organisms):
- Streptomyces peucetius: dnrC (Q54818; experimental; PMID:7601857)
- Streptomyces sp. (strain C5): dauC (Q55214; experimental; PMID:7836284)

Literature: PMID:7836284

Enzyme classification: EC 2.1.1.288, aklanonic acid methyltransferase
Cross-references: MetaCyc RXN-14831; KEGG R06680
Rhea entry RHEA:37875.
